RHEA:31951: 9beta-pimara-7,15-diene oxidase

Enzyme classification: EC 1.14.14.111, 9beta-pimara-7,15-diene oxidase
Equation: 9beta-pimara-7,15-diene + 3 reduced [NADPH--hemoprotein reductase] + 3 O2 = 9beta-pimara-7,15-dien-19-oate + 3 oxidized [NADPH--hemoprotein reductase] + 4 H2O + 4 H(+)
Left side:
- 9beta-pimara-7,15-diene [9β-pimara-7,15-diene]: CHEBI:50067; formula C20H32, charge 0; SMILES C=C[C@]1(C)CC[C@@H]2C(=CC[C@H]3C(C)(C)CCC[C@]23C)C1
- 3 x reduced [NADPH--hemoprotein reductase]: GENERIC:11964; reactive part FMNH2 (CHEBI:57618)
- 3 x O2 [dioxygen]: CHEBI:15379; formula O2, charge 0; SMILES O=O
Right side:
- 9beta-pimara-7,15-dien-19-oate [9β-pimara-7,15-dien-19-oate]: CHEBI:63659; formula C20H29O2, charge -1; SMILES C=C[C@]1(C)CC[C@@H]2C(=CC[C@@H]3[C@]2(C)CCC[C@]3(C)C(=O)[O-])C1
- 3 x oxidized [NADPH--hemoprotein reductase]: GENERIC:11965; reactive part FMN (CHEBI:58210)
- 4 x H2O [water]: CHEBI:15377; formula H2O, charge 0; SMILES O
- 4 x H(+) [hydron]: CHEBI:15378; formula H, charge 1; SMILES [H+]
Reaction SMILES (left to right): [H][C@@]12C/C=C3/C[C@](C)(C=C)CC[C@@]3([H])[C@@]1(C)CCCC2(C)C.CC1=C(C)C=C2C(=C1)NC1=C(NC(=O)NC1=O)N2C[C@H](O)[C@H](O)[C@H](O)COP(=O)([O-])[O-].CC1=C(C)C=C2C(=C1)NC1=C(NC(=O)NC1=O)N2C[C@H](O)[C@H](O)[C@H](O)COP(=O)([O-])[O-].CC1=C(C)C=C2C(=C1)NC1=C(NC(=O)NC1=O)N2C[C@H](O)[C@H](O)[C@H](O)COP(=O)([O-])[O-].O=O.O=O.O=O>>[H][C@@]12C/C=C3/C[C@](C)(C=C)CC[C@@]3([H])[C@@]1(C)CCC[C@]2(C)C(=O)[O-].CC1=C(C)C=C2C(=C1)/N=C1/C(=O)[N-]C(=O)N=C1N2C[C@H](O)[C@H](O)[C@H](O)COP(=O)([O-])[O-].CC1=C(C)C=C2C(=C1)/N=C1/C(=O)[N-]C(=O)N=C1N2C[C@H](O)[C@H](O)[C@H](O)COP(=O)([O-])[O-].CC1=C(C)C=C2C(=C1)/N=C1/C(=O)[N-]C(=O)N=C1N2C[C@H](O)[C@H](O)[C@H](O)COP(=O)([O-])[O-].[H]O[H].[H]O[H].[H]O[H].[H]O[H].[H+].[H+].[H+].[H+]
Status: approved, chemically balanced.
Gene Ontology function: GO:0036209 9beta-pimara-7,15-diene oxidase activity
Cross-references: MetaCyc RXN-12883; KEGG R09865
Comment: Multi-step-reaction: RHEA:31955 + RHEA:31959 + RHEA:31963.

Enzymes curated in Swiss-Prot (1 proteins, 1 organisms):
- Oryza sativa subsp. japonica (Rice): CYP99A3, 9-beta-pimara-7,15-diene oxidase (Q0JF01; experimental; PMID:21175892)

Literature: PMID:21175892
